MNXR122476: D-arabinose 1-dehydrogenase [NADP+]

Reaction: D-arabinofuranose (MNXM163347) + NADP(+) (MNXM5) = H(+) (MNXM1) + NADPH (MNXM738702) + D-arabinono-1,4-lactone (MNXM778)
Mass and charge balanced.
EC numbers: 1.1.1.427 (D-arabinose 1-dehydrogenase (NADP(+)))

The same reaction in each source database:
- MetaCyc RXN-8776 (D-arabinose 1-dehydrogenase [NADP+]): D-arabinofuranose + NADP+ => D-arabinono-1,4-lactone + NADPH + H+
- ModelSEED rxn46027 (D-arabinose 1-dehydrogenase [NADP+]): NADP + D-arabinofuranose = NADPH + H+ + D-Arabinono-1,4-lactone
